Pathway: CTP biosynthesis via de novo pathway
Organism: Yersinia pseudotuberculosis serotype O:1b (strain IP 31758)

Class: Pyrimidine metabolism

Sub-pathway: UDP from UMP (UMPK route)
Step 1 of 1: Uridylate kinase, gene pyrH (YpsIP31758_1015), UniProt A7FFH1, EC 2.7.4.22
  UMP + ATP = UDP + ADP [RHEA:24400]
  Regulation: Allosterically activated by GTP. Inhibited by UTP.
  Location: Cytoplasm
  Evidence for the pathway: by sequence model

Sub-pathway: CTP from UDP
Step 2 of 2: CTP synthase, gene pyrG (YpsIP31758_3317), UniProt A7FLZ6, EC 6.3.4.2
  UTP + L-glutamine + ATP + H2O = CTP + L-glutamate + ADP + phosphate + 2 H(+) [RHEA:26426]
  L-glutamine + H2O = L-glutamate + NH4(+) [RHEA:15889]
  UTP + NH4(+) + ATP = CTP + ADP + phosphate + 2 H(+) [RHEA:16597]
  Regulation: Allosterically activated by GTP, when glutamine is the substrate; GTP has no effect on the reaction when ammonia is the substrate. The allosteric effector GTP functions by stabilizing the protein conformation that binds the tetrahedral intermediate(s) formed during glutamine hydrolysis. Inhibited by the product CTP, via allosteric rather than competitive inhibition.
  Function: Catalyzes the ATP-dependent amination of UTP to CTP with either L-glutamine or ammonia as the source of nitrogen. Regulates intracellular CTP levels through interactions with the four ribonucleotide triphosphates.
  Evidence for the pathway: by sequence model
